CUMYL-PEGACLONE
Homo sapiens, Comparative Toxicogenomics Database, MeSH C000706933

CUMYL-PEGACLONE analog results in increased activity of protein:
- CNR1 (PMID 32490586)

CUMYL-PEGACLONE results in increased activity of protein:
- CNR1 (PMID 32490586)
